a 5'-end (N(7)-methyl 5'-triphosphoguanosine)-adenosine-phospho-ribonucleoside in mRNA + H2O = (N(7)-methyl 5'-triphospho-guanosine)-adenosine + a 5'-end phospho-ribonucleoside in mRNA + H(+)
Rhea reaction RHEA:60884

Left side:
- a 5'-end (N(7)-methyl 5'-triphosphoguanosine)-adenosine-phospho-ribonucleoside in mRNA: GENERIC:15693; reactive part a 5'-end (N(7)-methyl 5'-triphospho-guanosine)-adenosine-ribonucleotide residue (CHEBI:144021)
- H2O [water]: CHEBI:15377; formula H2O, charge 0; SMILES O
Right side:
- (N(7)-methyl 5'-triphospho-guanosine)-adenosine [(N7-methyl 5'-triphospho-guanosine)-adenosine(2−)]: CHEBI:144023; formula C21H27N10O17P3, charge -2; SMILES C[n+]1cn([C@@H]2O[C@H](COP(=O)([O-])OP(=O)([O-])OP(=O)([O-])OC[C@H]3O[C@@H](n4cnc5c(N)ncnc54)[C@H](O)[C@@H]3O)[C@@H](O)[C@H]2O)c2nc(N)[nH]c(=O)c21
- a 5'-end phospho-ribonucleoside in mRNA: GENERIC:15692; reactive part 5'-end ribonucleotide residue (CHEBI:138282)
- H(+) [hydron]: CHEBI:15378; formula H, charge 1; SMILES [H+]
Reaction SMILES (left to right): *O[C@H]1[C@@H](O)[C@H](*)O[C@@H]1COP(=O)([O-])O[C@H]1[C@@H](O)[C@H](N2C=NC3=C2N=CN=C3N)O[C@@H]1COP(=O)([O-])OP(=O)([O-])OP(=O)([O-])OC[C@H]1O[C@@H](N2C=[N+](C)C3=C2N=C(N)NC3=O)[C@H](O)[C@@H]1O.[H]O[H]>>C[N+]1=CN([C@@H]2O[C@H](COP(=O)([O-])OP(=O)([O-])OP(=O)([O-])OC[C@H]3O[C@@H](N4C=NC5=C4N=CN=C5N)[C@H](O)[C@@H]3O)[C@@H](O)[C@H]2O)C2=C1C(=O)NC(N)=N2.*O[C@H]1[C@@H](O)[C@H](*)O[C@@H]1COP(=O)([O-])[O-].[H+]
Status: approved, chemically balanced.
Specific form of: a 5'-end (N(7)-methyl 5'-triphosphoguanosine)-ribonucleoside-ribonucleotide in mRNA + H2O = a (N(7)-methyl 5'-triphosphoguanosine)-nucleoside + a 5'-end phospho-ribonucleoside in mRNA + H(+) (RHEA:66928)

Literature: PMID:20802481, PMID:23523372
